# C1y-C4a:C1z-*:C1y+O1a-C1c+O4a; O2x-O1a:C1z-*:C1y-C1c
KEGG reaction class RC00226 (atom-type changes at the reaction centre, the different atoms and the matched atoms)

## Substrate-product pairs
D-Fructose 6-phosphate / D-Erythrose 4-phosphate
D-Erythrose 4-phosphate / beta-D-Fructose 6-phosphate
6-Deoxy-6-sulfo-D-fructose / 4-Deoxy-4-sulfo-D-erythrose

## Reactions
D-Fructose 6-phosphate + Orthophosphate <=> Acetyl phosphate + D-Erythrose 4-phosphate + H2O (R00761)
D-Fructose 6-phosphate + D-Glyceraldehyde 3-phosphate <=> D-Erythrose 4-phosphate + D-Xylulose 5-phosphate (R01067)
beta-D-Fructose 6-phosphate + D-Glyceraldehyde 3-phosphate <=> D-Erythrose 4-phosphate + D-Xylulose 5-phosphate (R01830)
6-Deoxy-6-sulfo-D-fructose + D-Glyceraldehyde 3-phosphate <=> D-Xylulose 5-phosphate + 4-Deoxy-4-sulfo-D-erythrose (R13000)

## Pathways
Pentose phosphate pathway (rn00030)
Sulfoquinovose metabolism (rn00566)
Carbon fixation by Calvin cycle (rn00710)
Metabolic pathways (rn01100)
Biosynthesis of secondary metabolites (rn01110)
Microbial metabolism in diverse environments (rn01120)
Carbon metabolism (rn01200)
Biosynthesis of amino acids (rn01230)

## Orthologs
transketolase [EC:2.2.1.1] (K00615)
xylulose-5-phosphate/fructose-6-phosphate phosphoketolase [EC:4.1.2.9 4.1.2.22] (K01621)
6-deoxy-6-sulfo-D-fructose transketolase subunit SqwG [EC:2.2.1.15] (K28644)
6-deoxy-6-sulfo-D-fructose transketolase subunit SqwH [EC:2.2.1.15] (K28645)
